Organism: Escherichia coli O157:H7 (strain EC4115 / EHEC)

Member: Altronate oxidoreductase, gene uxaB (ECH74115_2134), UniProt B5Z1X8, EC 1.1.1.58
  D-altronate + NAD(+) = keto-D-tagaturonate + NADH + H(+) [RHEA:17813]
  Evidence for the pathway: by sequence model
Member: Uronate isomerase, gene uxaC (ECH74115_4407), UniProt B5YRY4, EC 5.3.1.12
  D-glucuronate = D-fructuronate [RHEA:13049]
  aldehydo-D-galacturonate = keto-D-tagaturonate [RHEA:27702]
  Evidence for the pathway: by sequence model
Member: Mannonate dehydratase, gene uxuA (ECH74115_5828), UniProt B5Z3R0, EC 4.2.1.8
  D-mannonate = 2-dehydro-3-deoxy-D-gluconate + H2O [RHEA:20097]
  Cofactors: Fe(2+), Mn(2+)
  Function: Catalyzes the dehydration of D-mannonate.
  Evidence for the pathway: by sequence model

Pathway: pentose and glucuronate interconversion (carbohydrate metabolism) in Escherichia coli O157:H7 (strain EC4115 / EHEC).
